Olfr450 (MGI:MGI:3030284)
GO-CAM causal activity model. Organism: Mus musculus.

Annotated activities:
- Or2q1 acts causally upstream of or within sensory perception of smell [PMID 14611657]
- Or2q1 acts causally upstream of or within G protein-coupled receptor signaling pathway [PMID 14611657]
- Or2q1 has olfactory receptor activity [PMID 14611657]
Other statements:
- Or2q1 (located in membrane) [PMID 14611657]